# mitogen-activated protein kinase kinase kinase kinase 3
KEGG ortholog K04406
Symbol: MAP4K3, GLK
EC: 2.7.11.1

## Pathways
  MAPK signaling pathway (map04010)

## Functional classification
  KEGG Orthology (KO) > Brite Hierarchies > Protein families: metabolism > Protein kinases
  Enzymes > 2. Transferases > 2.7  Transferring phosphorus-containing groups > 2.7.11  Protein-serine/threonine kinases > 2.7.11.1  non-specific serine/threonine protein kinase
  Protein kinases > Serine/threonine kinases: STE group > STE20 family

## Genes in model organisms
  Homo sapiens (human): MAP4K3
  Mus musculus (house mouse): Map4k3
  Rattus norvegicus (rat): Map4k3
  Danio rerio (zebrafish): map4k3b, map4k3a

## References
  Lam D et al. MAP4K3 modulates cell death via the post-transcriptional regulation of BH3-only proteins. Proc Natl Acad Sci U S A 106:11978-83 (2009) doi:10.1073/pnas.0900608106
  Diener K et al. Activation of the c-Jun N-terminal kinase pathway by a novel protein kinase related to human germinal center kinase. Proc Natl Acad Sci U S A 94:9687-92 (1997) PMID:9275185
